Curated chemical-gene interactions, Comparative Toxicogenomics Database
Organism: Homo sapiens

Interactions in context:
- 1-(2-chloroethyl)-1-nitrosourea inhibits the reaction [the compound inhibits the reaction [Oxygen deficiency results in increased activity of HIF1A protein]] (PMID 19374849)
- ebselen inhibits the reaction [the compound inhibits the reaction [Oxygen deficiency results in increased activity of HIF1A protein]] (PMID 19374849)
- ebselen inhibits the reaction [the compound inhibits the reaction [Oxygen deficiency results in increased expression of HIF1A mRNA]] (PMID 19374849)
- the compound inhibits the reaction [Oxygen deficiency results in increased activity of HIF1A protein] (PMID 19374849)
- the compound inhibits the reaction [Oxygen deficiency results in increased expression of HIF1A mRNA] (PMID 19374849)

Effects on cell and tissue processes:
- the compound inhibits the reaction [Ozone results in increased viral life cycle], in Nose, Epithelial Cells, Cells, Cultured (PMID 22496898)

Compound: glutathione glycylethyl ester (MeSH C077304)
